Source: MetaCyc pathway diagram

Processes:
1. O2 + tyr + (6R)-L-erythro-5,6,7,8-tetrahydrobiopterin => L-dopa + (6R)-4a-hydroxy-tetrahydrobiopterin
   catalysed by: TH (needs or is activated by Fe2+, (6R)-tetrahydrobiopterin, Fe2+, (6R)-tetrahydrobiopterin) (inhibited by Ni2+, α-methyl-tyrosine, a catecholamine, Co2+, Zn2+); tyrosine 3-monooxygenase (needs or is activated by Mn2+, Fe2+) (inhibited by Cu2+, Zn2+, tropolone)
2. H+ + L-dopa => CO2 + dopamine
   catalysed by: AADC; tyrosine decarboxylase / dopa decarboxylase; dopa decarboxylase / tyrosine decarboxylase
3. H+ + dopamine + L-ascorbate + O2 => (R)-noradrenaline + H2O + L-dehydro-ascorbate
   catalysed by: dopamine β-monooxygenase (needs or is activated by pyrroloquinoline quinone, fumarate, Cu2+) (inhibited by glutathione, cys)
4. (R)-noradrenaline + SAM => SAH + H+ + (R)-adrenaline
   catalysed by: phenylethanolamine N-methyltransferase (inhibited by Cu2+, Mg2+, Fe2+)

Pathway name: catecholamine biosynthesis

Identifier: PWY66-301
